One subsystem of iSFxv_1172, a genome-scale metabolic model of Shigella flexneri 2002017: 2 reactions and 4 genes.

- Penicillin G [extracellular space] <=> Penicillin G [periplasm]. Penicillin transport via outer membrane porin, encoded by phoE [SFxv_0306] or ompF [SFxv_1001] or ompN [SFxv_2039] or ompC [SFxv_2535].
- 6 Aminopenicillanic acid [extracellular space] <=> 6 Aminopenicillanic acid [periplasm]. 6 aminopenicillanic acid transport via outer membrane porin, encoded by phoE [SFxv_0306] or ompF [SFxv_1001] or ompN [SFxv_2039] or ompC [SFxv_2535].

Subsystem: penicillin breakdown